Pathway figure: Schematic summary of LPS-triggered programmed cell death in human endothelial cells
Paper: Lipopolysaccharide Can Trigger a Cathepsin B-Dependent Programmed Death Response in Human Endothelial Cells. Jie H. Li, et al. Am J Pathol. 2009 Sep;175(3):1124-1135. PMC2731131, F10
Possible Homo sapiens genes, matched automatically to the figure's text: TLR4, MYD88, CAT, FADD, BID

Caption: Schematic summary of LPS-triggered programmed cell death in human endothelial cells. LPS bound to CD14 triggers responses through TLR4. In the presence of FADD, LPS-activated TLR4 recruits MyD88 which, in turn, engages FADD. FADD recruits pro-caspase 8, which undergoes autocatalytic activation. This response is normally inhibited by cFLIP, the level of which rapidly decays in the absence of new protein synthesis (eg, when CHX is present). Activated caspase 8 may directly activate effector caspases, causing apoptotic cell death. This response may also be amplified by caspase 8-mediated cleavage of cytosolic Bid, forming active tBid. tBid translocates to the mitochondria, initiating release of cytochrome c into the cytosol where, in combination with other proteins, activates caspase 9. Active caspase 9, like caspase 8, activates effector caspases and also leads to apoptotic cell death. In the absence of FADD or when phosphatidylinositol 3 kinase is inhibited by LY294002 or when IFN-γ is present, LPS activates a MyD88-independent release of cathepsin B (cat B) from the lysosome into the cytosol. Cytosolic Cat B initiates mitochondrial release of cytochrome c and other death-inducing proteins from the mitochondria through a mechanism that is independent of Bid. Some of these released proteins, such as apoptosis inducing factor, can cause cell death through a pathway that does not involve caspases. Caspase inhibitors like zVAD can block the actions of caspase 8, caspase 9 and effector caspases, preventing death triggered via MyD88 and FADD. However, zVAD does not inhibit cat B and cannot prevent mitochondrial release of proteins like apoptosis inducing factor and thus cannot prevent cell death when Cat B is activated, although it may prevent the appearance of certain features of death caused by caspases such as nuclear fragmentation. Programmed cell death initiated by Cat B can be prevented by Cat B inhibitors such as CA074 or zFA.
